Pathway figure: Bacterial resistance mechanisms
Paper: Unveiling the Mechanisms of Bacterial Resistance and Countermeasures. Yuqing Xie, et al. Pathogens. 2025 Nov;14(11). PMC12655683, F1

Caption: Bacterial resistance mechanisms. (A) Bacteria containing antibiotic resistance genes are incapable of producing the drug targets for antibiotics, preventing the antibiotics from binding and exerting their effects (intrinsic resistance). Resistance genes can also encode enzymes that hydrolyze antibiotics, rendering them inactive. (B) Genetic mutations can alter the drug targets in bacteria, preventing antibiotics from binding to the targets as usual. Alternatively, they can change the number or function of porins, reducing the permeability of the cell membrane and thereby decreasing drug penetration. (C) Through genetic regulatory systems, drug efflux pumps can be activated to lower the concentration of drugs within the cell. Additionally, target-protecting proteins can be produced to prevent the binding of targets to drugs. (D) Resistance genes can be disseminated to susceptible bacteria via genetic vectors such as plasmids and bacteriophages, conferring resistance upon them. In addition, adaptive resistance includes the formation of biofilms, changes in metabolic pathways and nutritional deficiencies, and alterations in cell morphology. Nutritional deficient bacteria are unable to synthesize folic acid on their own and must acquire it from the external environment, thereby inhibiting the action pathway of sulfonamide antibiotics and promoting bacterial growth. PABA, p-aminobenzoic acid. This figure was created by BioGDP.com [17]
